Relations of Homo sapiens TM4SF5 in Comparative Toxicogenomics Database, through Pathway Commons
This database curates links between chemicals and genes. Its gene-to-gene pairs are inferred by rule, often only because both genes are linked to the same chemical, so the cited papers may not show a direct effect.

TM4SF5 has its expression controlled by PPARA [PMID 19710929].
TM4SF5 is affected by Aflatoxin B2 alpha [PMID 30157460]; CGP 52608 [PMID 28238834]; Resveratrol [PMID 23557933, 25888808]; benzo[a]pyrene [PMID 21632981, 22316170, 27901495]; benzo[e]pyrene [PMID 30157460]; bisphenol A [PMID 30903817]; butanal [PMID 26079696]; cyclosporin A [PMID 20106945, 27989131]; dicrotophos [PMID 28302478]; entinostat [PMID 27188386]; hydrogen peroxide [PMID 20044591]; lead(0) [PMID 19921347]; methapyrilene [PMID 30157460]; pirinixic acid [PMID 19710929]; propanal [PMID 26079696]; silicon dioxide [PMID 25895662]; valproic acid [PMID 29154799].
TM4SF5 is in a complex with RORA.